CD200: pathway-derived functional interactions
Reactome functional interaction network. Organism: Homo sapiens.

CD200 is functionally linked, without direction, to [same complex, shared input] CD200R1.